Exenatide
organism not stated, Comparative Toxicogenomics Database, MeSH D000077270

Interactions in context:
- Exenatide binds to and affects the activity of GLP1R protein (PMID 20518802)
- Exenatide binds to and results in increased activity of GLP1R protein (PMID 18420740, 18492290, 22925809)
